Endothelial cells (aorta)
Organism: Homo sapiens
Source: PanglaoDB, cell type

Members (95):
1. ACE, ACKR3, ADH1A, ADH7, AMIGO2, APH1B, ARHGEF15, ARL4D, ATL2, ATP2A3, BACE2, BMP4, BMP6, BMX, CALCRL, CHST12, CLEC1A, CMKLR1, COL4A3, COL4A4, CPQ, CRACR2B, CYP1B1, CYTL1, DENND5B, DHH, EFNB2, EHD3, EMILIN1, ENPP4, EPHX2, FAS, FGD5, FKBP7, FOXC2, FZD4, GASK1B, GIMAP4, GJA5, GSTT1, GXYLT2, HEY2, HFE, HYAL2, ITGA5, ITGA9, ITGB4, ITGBL1, ITPRID2, KAZALD1
2. KLK10, KLK8, LAMB2, LMCD1, LOX, MALL, MARVELD1, MICAL2, NKX2-3, NOS3, NPR1, NR1D1, NTN1, NXN, P28651, P3H3, PCOLCE2, PDE3A, PDIA5, PER3, PI16, PKN3, PROCR, PTGIS, PTPRJ, Q9D0T7, SHE, SMAD6, SMOC1, SOD3, SOX18, SQOR, STAB1, STXBP6, SULF1, SULT1A1, SYNPO, TAMALIN, THBD, TMEM184B, TMTC1, TMTC2, TNS2, TRIM47, WBP1L